Dnm3os mouse PMID:30964696
Organism: Mus musculus
Type: Gene Ontology causal activity model
Gene products: Dnm3os

Activities:
1. activity of Dnm3os [mutant phenotype: PMID 30964696]
   is causally upstream of or within step 2 (response to transforming growth factor beta) [mutant phenotype: PMID 30964696]
2. response to transforming growth factor beta
   occurs in: lung [PMID 30964696]
3. activity of Dnm3os [mutant phenotype: PMID 30964696]
   is causally upstream of or within step 4 (connective tissue replacement) [mutant phenotype: PMID 30964696]
4. connective tissue replacement
   occurs in: lung [PMID 30964696]
5. activity of Dnm3os [mutant phenotype: PMID 30964696]
   is causally upstream of or within myofibroblast differentiation [mutant phenotype: PMID 30964696]
6. activity of Dnm3os [mutant phenotype: PMID 30964696]
   is causally upstream of or within miRNA transcription [mutant phenotype: PMID 30964696]
7. activity of Dnm3os [mutant phenotype: PMID 30964696]
   is causally upstream of or within transforming growth factor beta receptor signaling pathway [mutant phenotype: PMID 30964696]